Pathway: thiamine diphosphate biosynthesis
Organism: Staphylococcus aureus (strain Mu50 / ATCC 700699)

Class: Cofactor biosynthesis

Member: Aminopyrimidine aminohydrolase, gene tenA (SAV2094), UniProt Q99SG3, EC 3.5.99.2
  4-amino-5-aminomethyl-2-methylpyrimidine + H2O = 4-amino-5-hydroxymethyl-2-methylpyrimidine + NH4(+) [RHEA:31799]
  thiamine + H2O = 5-(2-hydroxyethyl)-4-methylthiazole + 4-amino-5-hydroxymethyl-2-methylpyrimidine + H(+) [RHEA:17509]
  Function: Catalyzes an amino-pyrimidine hydrolysis reaction at the C5' of the pyrimidine moiety of thiamine compounds, a reaction that is part of a thiamine salvage pathway. Thus, catalyzes the conversion of 4-amino-5-aminomethyl-2-methylpyrimidine to 4-amino-5-hydroxymethyl-2-methylpyrimidine (HMP). Is also able to catalyze the hydrolytic cleavage of thiamine; however, this thiaminase activity may not be physiologically relevant. Therefore, is probably involved in the regeneration of the thiamine pyrimidine from thiamine degraded products present in the environment, rather than in thiamine degradation.
  Evidence for the pathway: by similarity
Member: Probable tRNA sulfurtransferase, gene thiI (SAV1715), UniProt Q931P5, EC 2.8.1.4
  [ThiI sulfur-carrier protein]-S-sulfanyl-L-cysteine + a uridine in tRNA + 2 reduced [2Fe-2S]-[ferredoxin] + ATP + H(+) = [ThiI sulfur-carrier protein]-L-cysteine + a 4-thiouridine in tRNA + 2 oxidized [2Fe-2S]-[ferredoxin] + AMP + diphosphate [RHEA:24176]
  [ThiS sulfur-carrier protein]-C-terminal Gly-Gly-AMP + S-sulfanyl-L-cysteinyl-[cysteine desulfurase] + AH2 = [ThiS sulfur-carrier protein]-C-terminal-Gly-aminoethanethioate + L-cysteinyl-[cysteine desulfurase] + A + AMP + 2 H(+) [RHEA:43340]
  Location: Cytoplasm
  Evidence for the pathway: by sequence model

Sub-pathway: 4-amino-2-methyl-5-diphosphomethylpyrimidine from 5-amino-1-(5-phospho-D-ribosyl)imidazole
Step 2 of 3: Hydroxymethylpyrimidine/phosphomethylpyrimidine kinase, gene thiD (SAV2093), UniProt P66915, EC 2.7.1.49, 2.7.4.7
  4-amino-5-hydroxymethyl-2-methylpyrimidine + ATP = 4-amino-2-methyl-5-(phosphooxymethyl)pyrimidine + ADP + H(+) [RHEA:23096]
  4-amino-2-methyl-5-(phosphooxymethyl)pyrimidine + ATP = 4-amino-2-methyl-5-(diphosphooxymethyl)pyrimidine + ADP [RHEA:19893]
Step 3 of 3: Hydroxymethylpyrimidine/phosphomethylpyrimidine kinase, gene thiD (SAV2093), UniProt P66915, EC 2.7.1.49, 2.7.4.7
  4-amino-5-hydroxymethyl-2-methylpyrimidine + ATP = 4-amino-2-methyl-5-(phosphooxymethyl)pyrimidine + ADP + H(+) [RHEA:23096]
  4-amino-2-methyl-5-(phosphooxymethyl)pyrimidine + ATP = 4-amino-2-methyl-5-(diphosphooxymethyl)pyrimidine + ADP [RHEA:19893]
  Function: Catalyzes the phosphorylation of hydroxymethylpyrimidine phosphate (HMP-P) to HMP-PP, and of HMP to HMP-P.

Sub-pathway: 4-methyl-5-(2-phosphoethyl)-thiazole from 5-(2-hydroxyethyl)-4-methylthiazole
Step 1 of 1: Hydroxyethylthiazole kinase, gene thiM (SAV2092), UniProt P66922, EC 2.7.1.50
  5-(2-hydroxyethyl)-4-methylthiazole + ATP = 4-methyl-5-(2-phosphooxyethyl)-thiazole + ADP + H(+) [RHEA:24212]
  Cofactors: Mg(2+)
  Evidence for the pathway: by sequence model

Sub-pathway: thiamine phosphate from 4-amino-2-methyl-5-diphosphomethylpyrimidine and 4-methyl-5-(2-phosphoethyl)-thiazole
Step 1 of 1: Thiamine-phosphate synthase, gene thiE (SAV2091), UniProt P66918, EC 2.5.1.3
  2-[(2R,5Z)-2-carboxy-4-methylthiazol-5(2H)-ylidene]ethyl phosphate + 4-amino-2-methyl-5-(diphosphooxymethyl)pyrimidine + 2 H(+) = thiamine phosphate + CO2 + diphosphate [RHEA:47844]
  2-(2-carboxy-4-methylthiazol-5-yl)ethyl phosphate + 4-amino-2-methyl-5-(diphosphooxymethyl)pyrimidine + 2 H(+) = thiamine phosphate + CO2 + diphosphate [RHEA:47848]
  4-methyl-5-(2-phosphooxyethyl)-thiazole + 4-amino-2-methyl-5-(diphosphooxymethyl)pyrimidine + H(+) = thiamine phosphate + diphosphate [RHEA:22328]
  Cofactors: Mg(2+)
  Evidence for the pathway: by sequence model
